# Nefazodone
KEGG drug group DG00953

## Members
- D08257  Nefazodone (INN)
- D00819  Nefazodone hydrochloride (USP)  <US>

## Comment
- ATC code: N06AX06
